Methyl nicotinate
KEGG compound C23039
Also called: Nicitinic acid methyl ester

Properties:
* Formula: C7H7NO2
* Exact mass: 137.0477
* Mol weight: 137.14

Reactions:
* S-Adenosyl-L-methionine + Nicotinate <=> S-Adenosyl-L-homocysteine + Methyl nicotinate (R13500, EC 2.1.1.401)

Pathways:
* Tropane, piperidine and pyridine alkaloid biosynthesis (map00960)

Cross-references:
* CAS: 93-60-7
* PubChem: 513131690
